A drug

Properties
- Formula: C20H41N5O7. H2SO4
- Exact mass: 561.2680
- Mol weight: 561.65

Efficacy
- Antibacterial, Protein biosynthesis inhibitor

Targets
- 30S ribosomal subunit

Pathways of the targets
- Ribosome (ko03010)

Class
- Antibacterial
- DG01447  Aminoglycoside antibiotic

Name of this drug: Micronomicin sulfate (JP19)
KEGG drug D01821
Also called: Sagamicin (TN); Santemycin (TN)

Classification
- Anatomical Therapeutic Chemical (ATC) classification > S SENSORY ORGANS > S01 OPHTHALMOLOGICALS > S01A ANTIINFECTIVES > S01AA Antibiotics > S01AA22 Micronomicin
- Drug groups > Antibacterial > DG01447  Aminoglycoside antibiotic > DG01123  Micronomicin
- Antimicrobials > Antibacterials > Protein biosynthesis inhibitor > Aminoglycoside
- Drugs listed in the Japanese Pharmacopoeia > Chemicals

Comment
- ATC code: S01AA22
- Chemical structure group: DG01123

Cross-references
- CAS: 66803-19-8
- PubChem: 7848883
- ChEBI: 31844
- LigandBox: D01821
- J-GLOBAL: J1.944.295K
